Compound: Endothelin-3
KEGG compound C16013

Properties
Sequence: Cys Thr Cys Phe Thr Tyr Lys Asp Lys Glu Cys Val Tyr Tyr Cys His Leu Asp Ile Ile Trp (Disulfide bridge: 1-15; 3-11)
Type: Peptide
Organism: Homo sapiens

Classification
Compounds with biological roles > Hormones and transmitters > Peptide hormones > Endothelin
Bioactive peptides > Cardiovascular peptides > Endothelin

Cross-references
CAS: 125692-40-2
PubChem: 47205324
NIKKAJI: J353.320D
